probable transporter (PA2135)

Organism: Pseudomonas aeruginosa PAO1
Location: Cytoplasmic Membrane
General function: transmembrane transport, cation transport
Specific function: solute:proton antiporter activity